# Hdac4 (histone deacetylase 4)

Organism: Mus musculus
Source: TRRUST v2
Content: regulatory links found by sentence-based text mining and checked by hand

Repressed targets (1):
- Runx2 (runt related transcription factor 2): PMID 21381079
